A human disease entry

Genes:
* MPL (MPL proto-oncogene, thrombopoietin receptor)
* JAK2 (Janus kinase 2)
* CALR (calreticulin)
* SH2B3 (SH2B adaptor protein 3)

Pathways:
* JAK-STAT signaling pathway (hsa04630)

Networks:
* JAK-STAT signaling (nt06518)
* Efferocytosis (nt06535)

Drugs:
* Oxymetholone
* Ruxolitinib phosphate
* Fedratinib hydrochloride
* Pacritinib
* Momelotinib hydrochloride hydrate
* Pemigatinib (FGFR1 rearrangement)

Name of this disease: Myelofibrosis
KEGG disease H01605
Category: Cancer

Myelofibrosis (MF), one of the three classic Philadelphia-chromosome-negative myeloproliferative neoplasms (MPNs), is characterized by symptoms mainly derived from anemia and splenomegaly and constitutional symptoms and associated with a median survival around 6 years. Most MPN patients harbor an acquired mutation in the hemopoietic cells, the V617F mutation, located in the pseudokinase domain of the JAK2 gene. This mutation results in a gain of function, i.e., in the constitutive activation of the JAK-STAT pathway, which plays an important role in the proliferation, differentiation, and survival of the hemopoietic cells, as well as in the immune function. Besides, a minority of patients with MF (most of them negative for the JAK2 mutation) harbor other JAK-STAT-activating mutation, the MPL mutation, in the gene of the receptor of the thrombopoietin. Recently, mutations in the CALR gene have been described in 86% of cases with primary MF that are negative for JAK2 or MPL mutations. CALR mutation also showed cytokine independent growth of cells due to activation of STAT5 involved with the JAK-STAT pathway but its exact role in MPN remains to be clarified.

Classification:
* Human diseases in ICD-11 classification > 02 Neoplasms > Neoplasms of haematopoietic or lymphoid tissues > Myeloproliferative neoplasms > 2A20  Non mast cell myeloproliferative neoplasms
* Pathway-based classification of diseases > Signal transduction > nt06518  JAK-STAT signaling
* Pathway-based classification of diseases > Cellular process > nt06535  Efferocytosis

Comment:
* ICD-0-3: 9961/3 Primary myelofibrosis

Cross-references:
* ICD-11: 2A20.2
* ICD-10: D47.4
* MeSH: D055728
* OMIM: 254450

References:
* Hobbs GS and Rampal RK. Clinical and molecular genetic characterization of myelofibrosis. Curr Opin Hematol 22:177-83 (2015) doi:10.1097/MOH.0000000000000122
* Cervantes F and Martinez-Trillos A. Myelofibrosis: an update on current pharmacotherapy and future directions. Expert Opin Pharmacother 14:873-84 (2013) doi:10.1517/14656566.2013.783019
* Singh NR. Genomic diversity in myeloproliferative neoplasms: focus on myelofibrosis. Transl Pediatr 4:107-15 (2015) PMID:26835366 [description, gene, drug]
* Lasho TL et al. Concurrent MPL515 and JAK2V617F mutations in myelofibrosis: chronology of clonal emergence and changes in mutant allele burden over time. Br J Haematol 135:683-7 (2006) PMID:17107350 [MPL, JAK2]
* Klampfl T et al. Somatic mutations of calreticulin in myeloproliferative neoplasms. N Engl J Med 369:2379-90 (2013) PMID:24325356 [CALR]
* Oh ST et al. Novel mutations in the inhibitory adaptor protein LNK drive JAK-STAT signaling in patients with myeloproliferative neoplasms. Blood 116:988-92 (2010) PMID:20404132 [SH2B3]
